Curated chemical-gene interactions, Comparative Toxicogenomics Database
Organism: Homo sapiens

Interactions in context:
- the compound binds to and results in increased activity of AHR protein (PMID 28186253)

Compound: 5-nitroacenaphthene (MeSH C033999)
